Sphingolipid biochemical pathways.The sphingolipid metabolic pathway is centered on ceramide, where it can be generated via the de novo pathway, the breakdown of C1P, sphingomyelin and glycoceramides, or from the salvage of sphingosine
Dysregulation of lysophospholipid signaling by p53 in malignant cells and the tumor microenvironment. Sue Chin Lee, et al. Cell Signal. ;78:109850-109850. PMC7967251, Fig. 1

Sphingolipid biochemical pathways.The sphingolipid metabolic pathway is centered on ceramide, where it can be generated via the de novo pathway, the breakdown of C1P, sphingomyelin and glycoceramides, or from the salvage of sphingosine. Sphingosine is phosphorylated to S1P by sphingosine kinases, and S1P signaling can be terminated either by conversion to sphingosine by S1P phosphatases or by the irreversible actions of S1P lyase.

Text mining of the figure suggests these Homo sapiens genes: MBTPS1
